Caption: Biosynthetic pathways of main cis-monounsaturated fatty acids. SCD, stearoyl-CoA desaturase (1 and 5); FADS2, fatty acid desaturase 2; FAO, fatty acid oxidation; ELOVL, fatty acid elongase. Black arrows indicate fatty acid elongation. Green arrows indicate fatty acid desaturation. The red arrow indicates fatty acid oxidation. The figure is modified from [55,56]
Paper: Unveiling the MUFA–Cancer Connection: Insights from Endogenous and Exogenous Perspectives. Zhiqiang Guo, et al. Int J Mol Sci. 2023 Jun;24(12). PMC10298224, F2
Pathway figure: Biosynthetic pathways of main cis-monounsaturated fatty acids
